# Cysteine and methionine metabolism
Organism: Homo sapiens
Source: KEGG-PC, pathway

Members (23):
- ADI1, AHCYL1, AMD1, APIP, B4DE40, BHMT, CBS, CDO1, CTH, DNMT3L, ENOPH1, GOT2, IL4I1, LDHAL6A, MAT2B, MPST, MRI1, MTAP, MTR, SDS, SMS, SRM, TAT